A compound

[Properties]
Formula: C16H22N4O7
Exact mass: 382.1488
Mol weight: 382.37

[Reactions]
5-Amino-6-(1-D-ribitylamino)uracil + L-Tyrosine + S-Adenosyl-L-methionine <=> this compound + Iminoglycine + L-Methionine + 5'-Deoxyadenosine (R12161, EC 2.5.1.147)
this compound + S-Adenosyl-L-methionine <=> 7,8-Didemethyl-8-hydroxy-5-deazariboflavin + Ammonia + L-Methionine + 5'-Deoxyadenosine (R12162, EC 4.3.1.32)

[Pathways]
Methane metabolism (map00680)
Metabolic pathways (map01100)
Microbial metabolism in diverse environments (map01120)
Biosynthesis of cofactors (map01240)

[Modules]
F420 biosynthesis, archaea (M00378)

This compound is 5-Amino-5-(4-hydroxybenzyl)-6-(D-ribitylimino)-5,6-dihydrouracil.
KEGG compound C21971

[Cross-references]
PubChem: 376219004
